Relations of Homo sapiens KRTDAP in Comparative Toxicogenomics Database, through Pathway Commons
Gene-to-gene relations here were derived automatically, often by joining two papers through a shared chemical. They need not mean that one gene acts on the other.

KRTDAP is affected by CGP 52608 [PMID 28238834]; aldehyde [PMID 25014914]; aristolochic acid A [PMID 33212167]; benzo[a]pyrene [PMID 27901495]; beta-naphthoflavone [PMID 32151702]; bis(2-ethylhexyl) phthalate [PMID 31163220]; butanal [PMID 26079696]; dipotassium bis[mu-tartrato(4-)]diantimonate(2-) trihydrate [PMID 28713220]; pentanal [PMID 26079696]; propanal [PMID 26079696]; sodium arsenite [PMID 28713220]; trichostatin A [PMID 24935251]; valproic acid [PMID 24935251, 25979313, 28001369, 29154799].
KRTDAP is in a complex with RORA.